Reaction: tRNA(Thr) (MNXM1091280) + L-threonine (MNXM142) + ATP (MNXM3) = diphosphate (MNXM11) + AMP (MNXM728294) + L-Threonyl-tRNA(Thr) (MNXM741234)
Not balanced or not checked.
Compounds:
- tRNA(Thr) (MNXM1091280; rheaG:9670)
- L-threonine (MNXM142; chebi:57926), C4H9NO3, charge 0, SMILES C[C@@H](O)[C@H]([NH3+])C(=O)[O-]
- ATP (MNXM3; chebi:30616), C10H12N5O13P3, charge -4, SMILES NC1=NC=NC2=C1N=CN2[C@@H]1O[C@H](COP(=O)([O-])OP(=O)([O-])OP(=O)([O-])[O-])[C@@H](O)[C@H]1O
- diphosphate (MNXM11; chebi:33019), HO7P2, charge -3, SMILES [H]OP(=O)([O-])OP(=O)([O-])[O-]
- AMP (MNXM728294; chebi:456215), C10H12N5O7P, charge -2, SMILES NC1=NC=NC2=C1N=CN2[C@@H]1O[C@H](COP(=O)([O-])[O-])[C@@H](O)[C@H]1O
- L-Threonyl-tRNA(Thr) (MNXM741234; biggM:thrtrna), C14H19N6O5*, charge 0, SMILES [*]CC1OC(N2C=NC3=C2N=CN=C3N)C(OC(=O)C(N)C(C)O)C1O

The same reaction in each source database:
- Rhea: tRNA(Thr) + L-threonine + ATP = L-threonyl-tRNA(Thr) + AMP + diphosphate + H(+)

Names: threonine--tRNA ligase
EC numbers: 6.1.1.3 (threonine--tRNA ligase)
Source identifiers: Rhea 24624
MetaNetX MNXR166363
